TWIK-releated acid-sensitive K+ channel (TASK)

Organism: Homo sapiens
Source: Reactome R-HSA-1299316; GO: potassium ion transmembrane transport (GO:0071805)

TASK 1 and 3 are closely related both structurally and functionally. TASK1 and TASK3 are activated by extracellular acidification and inhibited by decrease in pH. TASK 1 and Task 3 form functional homodimers and heterodimers, however the biophysical properties of TAS1 and TASK3 heteromers are different form parent subunit properties.
PMID: 18824070

Parent pathway: Tandem pore domain potassium channels

Steps:

1. Activation of TASK
Inputs: K+ [cytosol]
Outputs: K+ [extracellular region]
Catalysed by: TASK [plasma membrane], potassium channel activity
TASK are tandem repeat K+ channels that are sensitive to extracellular pH. Activation of TASK results in efflux of K+ into the extracellular space.
Where:
  TASK = any of TASK 1 homomer, TASK1/3 heterodimer
  TASK 1 homomer = complex of 2 KCNK3
  TASK1/3 heterodimer = complex of KCNK3, KCNK9
PMID: 18824070

Members (2): KCNK3, KCNK9